Organism: Plasmodium falciparum 3D7
Source: Malaria Parasite Metabolic Pathways (MPMP)

Roles in the map and the genes that fill them:
- DCP1: PF3D7_1032100 (mRNA-decapping enzyme subunit 1, putative)
- DCP2: PF3D7_1308900 (mRNA-decapping enzyme 2, putative)
- Exosome: PF3D7_0410400 (exosome complex component RRP4, putative); PF3D7_1307000 (exosome complex component RRP40, putative); PF3D7_1407100 (rRNA 2'-O-methyltransferase fibrillarin, putative)
- Exosome (EC 3.1.13.1): PF3D7_0615400 (ribonuclease, putative); PF3D7_0720000 (exosome complex component CSL4, putative); PF3D7_1427800 (exosome complex exonuclease RRP41, putative)
- Exosome (EC 2.7.7.56): PF3D7_1340100 (exosome complex component RRP42, putative); PF3D7_1364500 (exosome complex component RRP45, putative)
- Exosome (EC 3.1.16.1): PF3D7_1359300 (exosome complex exonuclease RRP44)
- exosome complex exonuclease RRP6 (EC 3.1.13.-): PF3D7_1449700
- Lsm 1-8, 12: PF3D7_0520300 (U6 snRNA-associated Sm-like protein LSm2, putative); PF3D7_0611900 (lsm12, putative); PF3D7_0819900 (U6 snRNA-associated Sm-like protein LSm3, putative); PF3D7_0829300 (U6 snRNA-associated Sm-like protein LSm8, putative); PF3D7_1124400 (U6 snRNA-associated Sm-like protein LSm1, putative); PF3D7_1209200 (U6 snRNA-associated Sm-like protein LSm7, putative); PF3D7_1325000 (U6 snRNA-associated Sm-like protein LSm6, putative); PF3D7_1443300 (U6 snRNA-associated Sm-like protein LSm5, putative); PF3D7_1474900 (trailer hitch homolog, putative)
- PARN (EC 3.1.13.4): PF3D7_1443500 (poly(A)-specific ribonuclease PARN, putative)
- RNAse MRP (EC 3.1.26.5): PF3D7_0627900 (ribonuclease P protein subunit p29, putative); PF3D7_0709600 (ribonucleases P/MRP protein subunit POP1, putative); PF3D7_1327200 (ribonuclease P protein subunit RPR2, putative)
- Rrp40: PF3D7_1307000 (exosome complex component RRP40, putative)
- Ski2 (EC 3.6.4.13): PF3D7_0602100 (ATP-dependent RNA helicase, mtr4); PF3D7_0903400 (ATP-dependent RNA helicase ddx60, putative); PF3D7_0909900 (helicase ski2w)
- Ski7: PF3D7_1357100 (elongation factor 1-alpha)
- Ski8: PF3D7_0826700 (receptor for activated c kinase)
- XRN1 (EC 3.1.4.1): PF3D7_1106300 (5'-3' exoribonuclease 1, putative)

This is the pathway mRNA degradation

Category: Genetic Information Processing > Transcription - RNA modification and degradation
